EC 4.1.99.2: tyrosine phenol-lyase (BRENDA) (part 3 of 3)
Reaction: L-tyrosine + H2O = phenol + pyruvate + NH3

Koulikova, V.; Zakomirdina, L.; Gogoleva, O.; Tsvetikova, M.; Morozova, E.; Komissarov, V.; Tkachev, Y.; Timofeev, V.; Demidkina, T.; Faleev, N. Stereospecificity of isotopic exchange of C-alpha-protons of glycine catalyzed by three PLP-dependent lyases: the unusual case of tyrosine phenol-lyase (2010), Amino Acids, 41, 1247-1256.
Organisms: Citrobacter freundii
Substrates and products: S-(2-nitrophenyl)-L-cysteine -> ?
Cofactors: pyridoxal 5'-phosphate
Specific activity: 10 µmol/min/mg (pH 7.8, 30°C)
Names used: tyrosine phenol-lyase

Azmi, W.; Kumar, A.; Dev, V. Paraffin as oxygen vector modulates tyrosine phenol lyase production by Citrobacter freundii MTCC 2424 (2013), Acta Microbiol. Immunol. Hung., 60, 145-154.
Organisms: Citrobacter freundii, Citrobacter freundii MTCC 2424
Natural substrates and products: L-3-4 dihydroxyphenylalanine + H2O <=> catechol + pyruvate + NH3 (L-dopa) [Citrobacter freundii, Citrobacter freundii MTCC 2424]; L-tyrosine + H2O <=> phenol + pyruvate + NH3 (alpha-beta elimination) [Citrobacter freundii, Citrobacter freundii MTCC 2424]
Cofactors: pyridoxal 5'-phosphate (dependent on) [Citrobacter freundii]
Expression: up-regulated (L-tyrosine induces the enzyme, liquid paraffin as oxygen vector has a stimulatory effect on the enzyme synthesis) [Citrobacter freundii]
Source tissue: optimization and evaluation of cultivation conditions, overview [Citrobacter freundii]
pH optimum: 8.5 (assay at) [Citrobacter freundii]
Temperature optimum: 30 °C (assay at) [Citrobacter freundii]
Application: synthesis (major applications of tyrosine phenol lyase in the production of L-tyrosine and L-DOPA. Tyrosine phenol lyase also has the ability to modify and synthesize natural and non-natural amino acids) [Citrobacter freundii]
Names used: TPL [Citrobacter freundii]; tyrosine phenol lyase [Citrobacter freundii]

Chandel, M.; Azmi, W. Purification and characterization of tyrosine phenol lyase from Citrobacter freundii (2013), Appl. Biochem. Biotechnol., 171, 2040-2052.
Organisms: Citrobacter freundii
Natural substrates and products: L-3-4 dihydroxyphenylalanine + H2O <=> catechol + pyruvate + NH3 (L-DOPA, alpha-beta elimination); L-tyrosine + H2O <=> phenol + pyruvate + NH3 (alpha-beta elimination)
Substrates and products: L-asparagine + H2O -> ?; L-methionine + H2O -> ?; L-phenylalanine + H2O -> ? (low activity); L-valine + H2O -> ?; alanine, arginine, aspartate, cysteine, glutamine, glutamate, glycine, histidine, isoleucine, leucine, lysine, proline, serine, threonine, tryptophan are poor or no substrates, substrate specificity of purified tyrosine phenol lyase, overview
Cofactors: pyridoxal 5'-phosphate (dependent on, highest activity at 0.015-0.02 mM)
KM: 0.446 mM for L-tyrosine (pH 8.5, 30°C)
Specific activity: 1.1 µmol/min/mg (purified enzyme, pH 8.5, 30°C)
Function: metabolism (tyrosine phenol lyase catalyses the biosynthesis of L-tyrosine/L-DOPA from ammonium, pyruvate and phenolic substrates through the reverse of alpha- and beta-elimination reaction)
Localisation: intracellular
Subunits: N-terminal sequences comparisons, overview; tetramer (4 * 52000, SDS-PAGE)
Molecular weight: 52000 Da (4 * 52000, SDS-PAGE); 220000 Da (native enzyme, native PAGE)
pH optimum: 8.5
Temperature optimum: 45 °C
Temperature range: 30-55 °C (activity range, profile, overview)
Thermal stability: 35 °C (purified native enzyme, half-life is 130 min); 45 °C (purified native enzyme, half-life is 52 min); 55 °C (purified native enzyme, half-life is 10 min)
Purification: native enzyme 35fold to homogeneity by ammonium sulfate fractionation, dialysis, and hydrophobic interaction chromatography
Application: synthesis (tyrosine phenol lyase is an important enzyme for the synthesis of pharmaceutical aromatic amino acids, viz. L-tyrosine and L-DOPA)
Names used: tyrosine phenol lyase

Kim, B.; Park, H.; Na, D.; Lee, S.Y. Metabolic engineering of Escherichia coli for the production of phenol from glucose (2014), Biotechnol. J., 9, 621-629.
Organisms: Escherichia coli
Protein: diverse strains, overview. Gene tpl
Variants: sRNA-based knockdown of the two regulators and overexpression of the genes involved in the tyrosine biosynthetic pathway together with tyrosine phenol-lyase in Escherichia coli strains results in the production of phenol from glucose. The 18 engineered strains show significant differences in the production of tyrosine (i.e. the immediate precursor for phenol), TPL activity, and tolerance to phenol, overview. Engineered Escherichia coli strain BL21 produces phenol most efficiently by flask culture or fed-batch culture
pH optimum: 8 (assay at)
Temperature optimum: 30 °C (assay at)
Cloning: gene tpl
Names used: TPL

Milic, D.; Demidkina, T.V.; Faleev, N.G.; Phillips, R.S.; Matkovic-Calogovic, D.; Antson, A.A. Crystallographic snapshots of tyrosine phenol-lyase show that substrate strain plays a role in C-C bond cleavage (2011), J. Am. Chem. Soc., 133, 16468-16476.
Organisms: Citrobacter freundii
Reaction and mechanism: L-tyrosine + H2O = phenol + pyruvate + NH3 (reversible cleavage of the Cbeta-Cgamma bond of L-tyrosine in the final stage of the beta-elimination, via intermediates: internal aldimine, external aldimine, quinoid, ketoquinoid, alpha-aminoacrylate, and internal aldimine, stepwise mechanism, overview)
Natural substrates and products: L-tyrosine + H2O <=> phenol + pyruvate + NH3
Substrates and products: L-alanine + H2O -> ? (wild-type enzyme forms the Ala quinonoid intermediate when incubated with L-Ala); L-tyrosine + H2O <=> phenol + pyruvate + NH3 (reversible cleavage of the Cbeta-Cgamma bond of L-tyrosine in the final stage of the beta-elimination, via intermediates: internal aldimine, external aldimine, quinoid, ketoquinoid, alpha-aminoacrylate, and internal aldimine, overview); substrate 3-fluoro-L-tyrosine is converted only to the quinoid reaction intermediate, structure determination of 3-fluoro-L-tyrosine bound to enzyme mutant Y71F with open active site and mutant F448H with closed active site, overview
Cofactors: pyridoxal 5'-phosphate (dependent on)
Variants: F448H (site-directed mutagenesis, the mutant enzyme lacks the beta-elimination activity with L-Tyr or 3-fluoro-L-tyrosine as substrates, instead, it accumulates quinonoid intermediate); substrate 3-fluoro-L-tyrosine is converted only to the quinoid reaction intermediate, structure determination of 3-fluoro-L-tyrosine bound to enzyme mutant Y71F with open active site and mutant F448H with closed active site, overview; Y71F (site-directed mutagenesis, the mutant enzyme lacks the beta-elimination activity with L-Tyr or 3-fluoro-L-tyrosine as substrates, instead, it accumulates quinonoid intermediate)
Subunits: homotetramer (TPL is a homotetramer with four active sites, two per catalytic dimer, located at the monomer-monomer interface)
Crystal structure: purified wild-type enzyme in ternary complex with pyridine N-oxide and the L-Ala quinonoid reaction intermediate by soaking wild-type TPL crystals in the stabilization solution containing 40% w/v PEG 5000 MME, 50 mM triethanolamine, pH 8.0, 0.25 M KCl, 0.2 mM pyridoxal 5'-phosphate, 0.5 mM dithiothreitol, with 100 mM L-Ala and a saturating concentration of pyridine N-oxide for 20 s, and purified Y71F or F448H mutant enzymes with bound substrate in quinoid intermediate state by soaking the crystals in the same stabilizing solution but with addition of 10 mM 3-fluoro-L-Tyr for 30 s, X-ray diffraction structure determination and analysis at 2.05-2.25 A resolution
Cloning: gene tpl, expression of wild-type and mutant enzymes in Escherichia coli strain SVS 370
Names used: TPL

Phillips, R.; Vita, A.; Spivey, J.; Rudloff, A.; Driscoll, M.; Hay, S. Ground-state destabilization by Phe-448 and Phe-449 contributes to tyrosine phenol-lyase catalysis (2016), ACS Catal., 6, 6770-6779 .
Organisms: Citrobacter freundii
Protein: tpl (P31013)
Reaction and mechanism: L-tyrosine + H2O = phenol + pyruvate + NH3 (mechanism of alpha,beta-elimination of L-tyrosine catalyzed by enzyme TPL, detailed overview)
Natural substrates and products: L-tyrosine + H2O <=> phenol + pyruvate + NH3
Substrates and products: 3-fluoro-L-tyrosine + H2O <=> 3-fluorophenol + pyruvate + NH3 (3-fluoro-L-tyrosine also is a good substrate for the wild-type enzyme); L-tyrosine + H2O <=> phenol + pyruvate + NH3 (high activity with the wild-type enzyme); of the common S-alkyl-L-cysteine substrates, S-ethyl-L-cysteine has the most favorable kinetic properties with TPL; S-(2-nitrophenyl)-L-cysteine + H2O <=> 2-nitrobenzenethiolate + pyruvate + NH3 (best substrate for the wild-type enzyme); S-ethyl-L-cysteine + H2O <=> ethanethiol + pyruvate + NH3
Cofactors: pyridoxal 5'-phosphate (dependent on)
KM: pre-steady-state kinetic and steady-state kinetics, kinetic analysis of recombinant wild-type and mutant enzymes, stopped-flow kinetics of enzyme mutant F448A
kcat: 0.000034 s-1 for L-tyrosine (pH 8.0, 25°C, recombinant mutant F448H); 0.00016 s-1 for L-tyrosine (pH 8.0, 25°C, recombinant mutant F449A); 0.00026 s-1 for L-tyrosine (pH 8.0, 25°C, recombinant mutant F448A); 0.005 s-1 for L-tyrosine (pH 8.0, 25°C, recombinant mutant F448L); 0.12 s-1 for S-ethyl-L-cysteine (pH 8.0, 25°C, recombinant mutant F449A); 0.23 s-1 for S-ethyl-L-cysteine (pH 8.0, 25°C, recombinant mutant F448L); 0.26 s-1 for S-(2-nitrophenyl)-L-cysteine (pH 8.0, 25°C, recombinant mutant F448L); 0.27 s-1 for S-ethyl-L-cysteine (pH 8.0, 25°C, recombinant mutant F448H); 0.36 s-1 for S-(2-nitrophenyl)-L-cysteine (pH 8.0, 25°C, recombinant mutant F449A); 0.51 s-1 for S-ethyl-L-cysteine (pH 8.0, 25°C, recombinant mutant F448A); 0.6 s-1 for S-(2-nitrophenyl)-L-cysteine (pH 8.0, 25°C, recombinant mutant F448H); 2.5 s-1 for S-(2-nitrophenyl)-L-cysteine (pH 8.0, 25°C, recombinant mutant F448A); 3.5 s-1 for L-tyrosine (pH 8.0, 25°C, recombinant wild-type enzyme); 3.9 s-1 for S-ethyl-L-cysteine (pH 8.0, 25°C, recombinant wild-type enzyme); 9.7 s-1 for S-(2-nitrophenyl)-L-cysteine (pH 8.0, 25°C, recombinant wild-type enzyme)
kcat/KM: 0.0000008 mM-1 s-1 for L-tyrosine (pH 8.0, 25°C, recombinant mutant F449A); 0.000088 mM-1 s-1 for S-ethyl-L-cysteine (pH 8.0, 25°C, recombinant mutant F449A); 0.00037 mM-1 s-1 for L-tyrosine (pH 8.0, 25°C, recombinant mutant F448H); 0.0013 mM-1 s-1 for L-tyrosine (pH 8.0, 25°C, recombinant mutant F448A); 0.0062 mM-1 s-1 for S-(2-nitrophenyl)-L-cysteine (pH 8.0, 25°C, recombinant mutant F449A); 0.035 mM-1 s-1 for L-tyrosine (pH 8.0, 25°C, recombinant mutant F448L); 0.17 mM-1 s-1 for S-ethyl-L-cysteine (pH 8.0, 25°C, recombinant mutant F448H); 0.59 mM-1 s-1 for S-ethyl-L-cysteine (pH 8.0, 25°C, recombinant wild-type enzyme); 0.965 mM-1 s-1 for S-ethyl-L-cysteine (pH 8.0, 25°C, recombinant mutant F448A); 0.994 mM-1 s-1 for S-ethyl-L-cysteine (pH 8.0, 25°C, recombinant mutant F448L); 3.3 mM-1 s-1 for S-(2-nitrophenyl)-L-cysteine (pH 8.0, 25°C, recombinant mutant F448H); 4.5 mM-1 s-1 for S-(2-nitrophenyl)-L-cysteine (pH 8.0, 25°C, recombinant mutant F448L); 9.6 mM-1 s-1 for S-(2-nitrophenyl)-L-cysteine (pH 8.0, 25°C, recombinant mutant F448A); 17.5 mM-1 s-1 for L-tyrosine (pH 8.0, 25°C, recombinant wild-type enzyme); 46 mM-1 s-1 for S-(2-nitrophenyl)-L-cysteine (pH 8.0, 25°C, recombinant wild-type enzyme)
Variants: F448A (site-directed mutagenesis, the mutant shows a 104fold reduced activity with L-tyrosine compared to wild-type, stopped-flow kinetics of enzyme mutant F448A. The mutant F448A TPL forms quinonoid intermediates from L-tyrosine and S-ethyl-L-cysteine with rate constants similar to those of wild-type TPL, and can form an aminoacrylate intermediate from S-ethyl-L-cysteine but not L-tyrosine, with a rate constant similar to that of wild-type TPL); F448H (site-directed mutagenesis, enzyme mutant crystal structure with bound 3-fluoro-L-tyrosine, tense and closed conformation of F448H TPL quinonoid complex with the ligand, overview. Mutant F448H TPL has very low catalytic activity with L-tyrosine compared to wild-type); F448L (site-directed mutagenesis, the mutant shows a 103fold reduced activity with L-tyrosine compared to wild-type); F449A (site-directed mutagenesis, the mutant shows a 104fold reduced activity with L-tyrosine compared to wild-type); Y71F (site-directed mutagenesis, enzyme mutant crystal structure with bound 3-fluoro-L-tyrosine, open conformation of Y71F TPL quinonoid complex with the ligand, overview)
Subunits: homotetramer (4 * 51000, recombinant enzyme, SDS-PAGE)
pH optimum: 8 (assay at)
Temperature optimum: 25 °C (assay at)
Cloning: gene tnaA, recombinant expression of wild-type and mutant enzymes in Escherichia coli strain BL21(DE3), subcloning in Escherichia coli strain DH5alpha
Purification: recombinant wild-type and mutant enzymes from Escherichia coli strain BL21(DE3) by ammonium sulfate fractionation, hydrophobic interaction chromatography, and gel filtration
Names used: TnaA; TPL

Do, Q.; Nguyen, G.T.; Phillips, R.S. Inhibition of tyrosine phenol-lyase by tyrosine homologues (2016), Amino Acids, 48, 2243-2251 .
Organisms: Citrobacter freundii
Protein: tpl (P31013)
Natural substrates and products: L-tyrosine + H2O <=> phenol + pyruvate + NH3
Substrates and products: tyrosine phenol-lyase is a pyridoxal 5'-phosphate (PLP)-dependent bacterial enzyme that catalyzes the reversible hydrolytic cleavage of the Cbeta-Cgamma bond of L-Tyr to phenol and ammonium pyruvate. In addition to its physiological substrate L-Tyr, TPL also catalyzes the in vitro beta-elimination of substrates with good leaving groups on the beta-carbon, including L-serine, L-cysteine, S-(2-nitrophenyl)-L-cysteine, O-acetyl-L-serines, and S-alkyl-L-cysteines
Cofactors: pyridoxal 5'-phosphate (dependent on)
Inhibitors (-): L-bishomotyrosine; L-homotyrosine; inhibition of tyrosine phenol-lyase by tyrosine homologues and their O-methyl derivatives, overview. Synthesis, and steady-state and pre-steady-state kinetic evaluations of L-homotyrosine and L-bishomotyrosine as possible mechanism-based inhibitors for TPL; O-methyl-L-bishomotyrosine; O-methyl-L-homotyrosine
Ki: rapid-scanning stopped-flow experiments, steady-state and pre-steady-state inhibition kinetics; 0.8 mM for L-homotyrosine (pH 8.0, 30°C, recombinant enzyme); 0.8 mM for O-methyl-L-homotyrosine (pH 8.0, 30°C, recombinant enzyme); 1.04 mM for O-methyl-L-bishomotyrosine (pH 8.0, 30°C, recombinant enzyme); 1.5 mM for L-bishomotyrosine (pH 8.0, 30°C, recombinant enzyme)
pH optimum: 8 (assay at)
Temperature optimum: 30 °C (assay at)
Cloning: gene tpl, recombinant expression in Escherichia coli strain SVS370/pTZTPL
Purification: recombinant enzyme from Escherichia coli strain SVS370/pTZTPL
Names used: TPL; tyrosine phenol lyase

Miao, L.; Li, Q.; Diao, A.; Zhang, X.; Ma, Y. Construction of a novel phenol synthetic pathway in Escherichia coli through 4-hydroxybenzoate decarboxylation (2015), Appl. Microbiol. Biotechnol., 99, 5163-5173 .
Organisms: Citrobacter freundii
Protein: tpl (P31013)
Reaction and mechanism: L-tyrosine + H2O = phenol + pyruvate + NH3 (mechanism of alpha,beta-elimination of L-tyrosine catalyzed by enzyme TPL)
Natural substrates and products: L-tyrosine + H2O <=> phenol + pyruvate + NH3
Substrates and products: 3-fluoro-L-tyrosine + H2O <=> 3-fluorophenol + pyruvate + NH3; beta-chloro-L-alanine + H2O <=> Cl- + pyruvate + NH3; fragment of active site structure of the quinonoid complex of wild-type enzyme TPL with L-alanine, overview; S-(2-nitrophenyl)-L-cysteine + H2O <=> 2-nitrobenzenethiolate + pyruvate + NH3; S-benzyl-L-cysteine + H2O <=> thiophenol + pyruvate + NH3; S-ethyl-L-cysteine + H2O <=> ethanethiol + pyruvate + NH3; S-methyl-L-cysteine + H2O <=> methanethiol + pyruvate + NH3
Cofactors: pyridoxal 5'-phosphate (dependent on)
Inhibitors (-): L-methionine (inhibition of alpha,beta-elimination reaction); L-phenylalanine (inhibition of alpha,beta-elimination reaction); The mutant S51A also shows intermediate formation with L-Met and L-Phe. Influence of replacement of Ser51 by Ala on the kinetic parameters of TPL reactions with L-phenylalanine and L-methionine, kinetics and structures, overview
Ki: rapid scanning stopped-flow kinetic experiments, kinetics
KM: steady-state kinetics; 0.1 mM for 3-fluoro-L-tyrosine (recombinant wild-type enzyme, pH 8.0, 30°C); 0.12 mM for S-Benzyl-L-cysteine (recombinant wild-type enzyme, pH 8.0, 30°C); 0.2 mM for L-tyrosine (recombinant wild-type enzyme, pH 8.0, 30°C); 0.21 mM for S-(2-nitrophenyl)-L-cysteine (recombinant wild-type enzyme, pH 8.0, 30°C); 0.8 mM for beta-chloro-L-alanine (recombinant mutant S51A, pH 8.0, 30°C); 1.3 mM for L-tyrosine (recombinant mutant S51A, pH 8.0, 30°C); 1.3 mM for 3-fluoro-L-tyrosine (recombinant mutant S51A, pH 8.0, 30°C); 1.57 mM for S-ethyl-L-cysteine (recombinant wild-type enzyme, pH 8.0, 30°C); 2.12 mM for beta-chloro-L-alanine (recombinant wild-type enzyme, pH 8.0, 30°C); 2.2 mM for S-(2-nitrophenyl)-L-cysteine (recombinant mutant S51A, pH 8.0, 30°C); 2.32 mM for S-methyl-L-cysteine (recombinant wild-type enzyme, pH 8.0, 30°C); 4.1 mM for S-Benzyl-L-cysteine (recombinant mutant S51A, pH 8.0, 30°C); 5.4 mM for S-ethyl-L-cysteine (recombinant mutant S51A, pH 8.0, 30°C); 10.5 mM for S-methyl-L-cysteine (recombinant mutant S51A, pH 8.0, 30°C)
kcat: 0.012 s-1 for 3-fluoro-L-tyrosine (recombinant mutant S51A, pH 8.0, 30°C); 0.015 s-1 for S-Benzyl-L-cysteine (recombinant mutant S51A, pH 8.0, 30°C); 0.03 s-1 for L-tyrosine (recombinant mutant S51A, pH 8.0, 30°C); 0.044 s-1 for S-methyl-L-cysteine (recombinant mutant S51A, pH 8.0, 30°C); 0.083 s-1 for S-ethyl-L-cysteine (recombinant mutant S51A, pH 8.0, 30°C); 0.15 s-1 for beta-chloro-L-alanine (recombinant mutant S51A, pH 8.0, 30°C); 0.63 s-1 for S-Benzyl-L-cysteine (recombinant wild-type enzyme, pH 8.0, 30°C); 1.13 s-1 for S-methyl-L-cysteine (recombinant wild-type enzyme, pH 8.0, 30°C); 1.4 s-1 for 3-fluoro-L-tyrosine (recombinant wild-type enzyme, pH 8.0, 30°C); 3.5 s-1 for L-tyrosine (recombinant wild-type enzyme, pH 8.0, 30°C); 5.4 s-1 for S-ethyl-L-cysteine (recombinant wild-type enzyme, pH 8.0, 30°C); 6 s-1 for beta-chloro-L-alanine (recombinant wild-type enzyme, pH 8.0, 30°C); 8.7 s-1 for S-(2-nitrophenyl)-L-cysteine (recombinant mutant S51A, pH 8.0, 30°C); 9.65 s-1 for S-(2-nitrophenyl)-L-cysteine (recombinant wild-type enzyme, pH 8.0, 30°C)
kcat/KM: 0.0037 mM-1 s-1 for S-Benzyl-L-cysteine (recombinant mutant S51A, pH 8.0, 30°C); 0.0042 mM-1 s-1 for S-methyl-L-cysteine (recombinant mutant S51A, pH 8.0, 30°C); 0.0092 mM-1 s-1 for 3-fluoro-L-tyrosine (recombinant mutant S51A, pH 8.0, 30°C); 0.015 mM-1 s-1 for S-ethyl-L-cysteine (recombinant mutant S51A, pH 8.0, 30°C); 0.022 mM-1 s-1 for L-tyrosine (recombinant mutant S51A, pH 8.0, 30°C); 0.19 mM-1 s-1 for beta-chloro-L-alanine (recombinant mutant S51A, pH 8.0, 30°C); 0.49 mM-1 s-1 for S-methyl-L-cysteine (recombinant wild-type enzyme, pH 8.0, 30°C); 2.84 mM-1 s-1 for beta-chloro-L-alanine (recombinant wild-type enzyme, pH 8.0, 30°C); 3.43 mM-1 s-1 for S-ethyl-L-cysteine (recombinant wild-type enzyme, pH 8.0, 30°C); 3.9 mM-1 s-1 for S-(2-nitrophenyl)-L-cysteine (recombinant mutant S51A, pH 8.0, 30°C); 5.26 mM-1 s-1 for S-Benzyl-L-cysteine (recombinant wild-type enzyme, pH 8.0, 30°C); 14 mM-1 s-1 for 3-fluoro-L-tyrosine (recombinant wild-type enzyme, pH 8.0, 30°C); 17.5 mM-1 s-1 for L-tyrosine (recombinant wild-type enzyme, pH 8.0, 30°C); 46 mM-1 s-1 for S-(2-nitrophenyl)-L-cysteine (recombinant wild-type enzyme, pH 8.0, 30°C)
Function: the Ser51 residue interacts with the side chain amino group of Lys257 at the stage of C-alpha-proton abstraction. This interaction ensures the correct orientation of the side chain of Lys257 accepting the C-alpha-proton of the external aldimine and stabilizes its ammonium form. Ser51 takes part in formation of a chain of hydrogen bonds which is necessary to perform the transfer of the Calpha-proton to the C-4'-position of the leaving phenol group in the reaction with the natural substrate. Ser51 is necessary for efficient C-alpha-proton abstraction and its following transfer to the 4'-position of the leaving phenol group in the alpha,beta-elimination reaction of L-tyrosine
Variants: S51A (site-directed mutagenesis, the mutation leads to a decrease of the kcat/Km parameter for reactions with L-tyrosine and 3-fluoro-L-tyrosine by three orders of magnitude, compared to the wild-type enzyme, phenotype, overview. Influence of replacement of Ser51 by Ala on the kinetic parameters of TPL reactions with inhibitory L-phenylalanine and L-methionine, kinetics and structures, overview)
pH optimum: 8 (assay at)
Temperature optimum: 30 °C (assay at)
Names used: TPL

Phillips, R.S.; Demidkina, T.V.; Faleev, N.G. The role of substrate strain in the mechanism of the carbon-carbon lyases (2014), Bioorg. Chem., 57, 198-205 .
Organisms: Citrobacter freundii
Protein: tpl (P31013)
Reaction and mechanism: L-tyrosine + H2O = phenol + pyruvate + NH3 (an active site base is essential for activity, and alpha-deuterated substrate exhibits modest primary isotope effects on kcat and kcat/Km, suggesting that substrate deprotonation is partially rate-limiting. Pre-steady state kinetics with enzyme TPL show rapid formation of external aldimine intermediate, followed by deprotonation to give a quinonoid intermediate absorbing at about 500 nm. The mechanism of TPL requires both substrate strain and acid/base catalysis, and substrate strain is probably responsible for the very high substrate specificity of TPL. Acid-base catalysis mechanism of TPL, overview)
Natural substrates and products: L-tyrosine + H2O <=> phenol + pyruvate + NH3 (very high substrate specificity of TPL)
Substrates and products: 3-fluoro-L-tyrosine + H2O <=> 3-fluorophenol + pyruvate + NH3
Cofactors: pyridoxal 5'-phosphate (dependent on, the active site residues involved in cofactor binding are highly conserved for enzyme TPL. Pyridoxal 5'-phosphate is bound to the internal aldimine by a lysine epsilon-amino group of Lys257 and the protonated pyridine ring forms an ionic/hydrogen bond with an aspartate beta-carboxylate of Asp214)
Metals and ions: the enzyme requires a monovalent cation, either K+, NH4+, Rb+ or Cs+ for activity, with Na+ and Li+ giving little or no activity. The cation is bound by the gamma-carboxylate of a conserved glutamate residue Glu69 of the TPL peptide backbone carbonyl oxygens, and waters, and is located about 10 A from cofactor pyridoxal 5'-phosphate
Inhibitors (-): 4-hydroxyphenylpropionate (competitive inhibitor, addition of 4-hydroxypyridin in the reaction results in decay of the quinonoid-aldimine spectrum with rate constant of 1.4/s and formation of an intermediate absorbing at 338 nm, assigned to an aminoacrylate intermediate)
KM: pre-steady state kinetics and steady state kinetic study, overview. TPL from Citrobacter freundii exhibits two basic pKas, with an average value of 7.8, in the pH dependence of kcat/Km, and kcat is pH-independent. The TPL reaction shows primary isotope effects of about 3 on kcat and 2 on kcat/Km for both enzymes, also suggesting that steps involving transfer of the alpha-proton are partially rate-limiting. The primary isotope effect increases to 5.4 and 3.8, respectively, for kcat and kcat/Km with alpha-[2H]-3-fluoro-L-tyrosine with H343A TPL, compared to 3.9 and 2.2 for wild-type TPL. Stopped-flow measurements, the reaction of TPL with L-tyrosine and 3-fluoro-L-tyrosine in the stopped-flow spectrophotometer also shows rapid formation of quinonoid intermediate
Function: evolution (the carbon-carbon lyases, tryptophan indole lyase (TIL, EC 4.1.99.1) and tyrosine phenol-lyase (TPL) are bacterial enzymes which catalyze the reversible elimination of indole and phenol from L-tryptophan and L-tyrosine, respectively. These pyridoxal 5'-phosphate-dependent enzymes show high sequence homology (about 40% identity) and both form homotetrameric structures. Pre-steady state kinetics with TPL and TIL show rapid formation of external aldimine intermediates, followed by deprotonation to give quinonoid intermediates absorbing at about 500 nm. The active sites of TIL and TPL are highly conserved with the exceptions of these residues: Arg381(TPL)/Ile396 (TIL), Thr124 (TPL)/Asp137 (TIL), and Phe448 (TPL)/His463 (TIL). The conserved tyrosine, Tyr71 (TPL)/Tyr74 (TIL) is essential for elimination activity with both enzymes, and likely plays a role as a proton donor to the leaving group.A unique feature of TIL and TPL is another strictly conserved lysine (Lys256 in Citrobacter freundii TPL) immediately preceding the pyridoxal 5'-phosphate-binding lysine, and hydrogen bonded to a water molecule bound to the monovalent cation. The mechanisms of TPL and TIL require both substrate strain and acid/base catalysis, and substrate strain is probably responsible for the very high substrate specificity of TPL and TIL. Both enzymes require a monovalent cation, either K+, NH4+, Rb+ or Cs+ for activity, with Na+ and Li+ giving little or no activity. The active site residues involved in PLP binding are highly conserved for both TIL and TPL. Sequence comparisons); essential catalytic residues are Tyr71, Thr124, Arg381, and Phe448. There are two quinonoid structures of the enzyme, relaxed and tense. In the relaxed structure, the substrate aromatic ring is in plane with the Cbeta-Cgamma bond, but in the tense structure, the substrate aromatic ring is about 20° out of plane with the Cbeta-Cgamma bond. In the tense structure, hydrogen bonds are formed between the substrate OH and the guanidinium of Arg381 and the OH of Thr124, and the phenyl rings of Phe448 and 449 provide steric strain. Structure of the active site of the TPL quinonoid complex with L-alanine and pyridine N-oxide, overview
Variants: F448H (site-directed mutagenesis, enzyme mutant crystal structure with bound 3-fluoro-L-tyrosine, tense and closed conformation of F448H TPL quinonoid complex with the ligand, overview); H343A (site-directed mutagenesis, the mutant shows altered kinetics compared to wild-type enzyme); R381A (site-directed mutagenesis, the mutant shows very low remaining activity compared to wild-type); T124A (site-directed mutagenesis, the mutant shows very low remaining activity compared to wild-type); Y71F (site-directed mutagenesis, enzyme mutant crystal structure with bound 3-fluoro-L-tyrosine, open conformation of Y71F TPL quinonoid complex with the ligand, overview)
Subunits: tetramer
Crystal structure: analysis of crystal structure with bound competitive inhibitor 4-hydroxyphenylpropionate, PDB ID 1AX4
Names used: beta-tyrosinase; TPL

Tang, X.L.; Liu, X.; Suo, H.; Wang, Z.C.; Zheng, R.C.; Zheng, Y.G. Process development for efficient biosynthesis of L-DOPA with recombinant Escherichia coli harboring tyrosine phenol lyase from Fusobacterium nucleatum (2018), Bioprocess Biosyst. Eng., 41, 1347-1354 .
Organisms: Fusobacterium nucleatum subsp. nucleatum, Fusobacterium nucleatum subsp. nucleatum ATCC 25586 / CIP 101130 / JCM 8532 / LMG 13131
Protein: tpl (Q8RHM6) [Fusobacterium nucleatum subsp. nucleatum, Fusobacterium nucleatum subsp. nucleatum ATCC 25586 / CIP 101130 / JCM 8532 / LMG 13131]
Natural substrates and products: L-tyrosine + H2O <=> phenol + pyruvate + NH3 [Fusobacterium nucleatum subsp. nucleatum, Fusobacterium nucleatum subsp. nucleatum ATCC 25586 / CIP 101130 / JCM 8532 / LMG 13131]
Substrates and products: pyrocatechol + pyruvate + NH4+ <=> L-DOPA + H2O [Fusobacterium nucleatum subsp. nucleatum, Fusobacterium nucleatum subsp. nucleatum ATCC 25586 / CIP 101130 / JCM 8532 / LMG 13131]
Cofactors: pyridoxal 5'-phosphate (dependent on) [Fusobacterium nucleatum subsp. nucleatum]
Variants: the tyrosine phenol lyase (TPL) catalyzed synthesis of L-DOPA is regarded as one of the most economic routes for L-DOPA synthesis, usage in a fed-batch approach with sodium pyruvate, dicatechol and ammonium acetate. In addition, L-DOPA crystals are exogenously added to inhibit cell encapsulation by the precipitated product. The final L-DOPA concentration reaches higher than 120 g/l with dicatechol conversion more than 96% in a 15-l stirred tank, demonstrating the great potential of Fn-TPL for industrial production of L-DOPA. Optimization of reaction conditions and upscaling of the recombinant enzyme TPL from Fusobacterium nucleatum in enzyme-expressing Escherichia coli cells, detailed overview [Fusobacterium nucleatum subsp. nucleatum]
pH optimum: 8 (recombinant enzyme, L-DOPA synthesis in recombinant Escherichia coli cells) [Fusobacterium nucleatum subsp. nucleatum]
Temperature optimum: 15 °C (recombinant enzyme, L-DOPA synthesis in recombinant Escherichia coli cells) [Fusobacterium nucleatum subsp. nucleatum]
Cloning: gene tnaA, recombinant expression in Escherichia coli strain BL21(DE3) [Fusobacterium nucleatum subsp. nucleatum]
Purification: recombinant enzyme from Escherichia coli strain BL21(DE3) [Fusobacterium nucleatum subsp. nucleatum]
Application: synthesis (the tyrosine phenol lyase (TPL) catalyzed synthesis of L-DOPA is regarded as one of the most economic routes for L-DOPA synthesis) [Fusobacterium nucleatum subsp. nucleatum]
Names used: Fn-TPL [Fusobacterium nucleatum subsp. nucleatum]; TnaA [Fusobacterium nucleatum subsp. nucleatum]; TPL [Fusobacterium nucleatum subsp. nucleatum]; tyrosine phenol lyase [Fusobacterium nucleatum subsp. nucleatum]

Kim, S.; Sung, B.H.; Kim, S.C.; Lee, H.S. Genetic incorporation of l-dihydroxyphenylalanine (DOPA) biosynthesized by a tyrosine phenol-lyase (2018), Chem. Commun. (Camb.), 54, 3002-3005 .
Organisms: Citrobacter freundii, Citrobacter freundii ATCC 8090
Protein: tpl (P31013) [Citrobacter freundii, Citrobacter freundii ATCC 8090]
Natural substrates and products: L-tyrosine + H2O <=> phenol + pyruvate + NH3 [Citrobacter freundii, Citrobacter freundii ATCC 8090]
Substrates and products: catechol + pyruvate <=> L-DOPA + H2O [Citrobacter freundii, Citrobacter freundii ATCC 8090]
Cofactors: pyridoxal 5'-phosphate (dependent on) [Citrobacter freundii]
Variants: L-dihydroxyphenylalanine (DOPA) is biosynthesized by a tyrosine-phenol lyase from catechol, pyruvate, and ammonia in recombinant Escherichia coli expressing the enzyme, and the biosynthesized amino acid is directly incorporated into proteins. Three biochemical experiments with mutant proteins containing DOPA confirm the genetic incorporation of biosynthesized DOPA, and reveal its potential for various biochemical applications [Citrobacter freundii]
Cloning: gene tnaA, recombinant expression of His-tagged enzyme in Escherichia coli strain BL21(DE3), subcloning in Escherichia coli strain DH10beta [Citrobacter freundii]
Purification: recombinant His-tagged enzyme from Escherichia coli strain BL21(DE3) by nickel affinity chromatography [Citrobacter freundii]
Application: synthesis (the tyrosine phenol lyase (TPL) catalyzes synthesis of L-DOPA and can be used for large scale L-DOPA synthesis with direct incorporation of L-DOPA into proteins) [Citrobacter freundii]
Names used: TPL [Citrobacter freundii]

Zheng, R.C.; Tang, X.L.; Suo, H.; Feng, L.L.; Liu, X.; Yang, J.; Zheng, Y.G. Biochemical characterization of a novel tyrosine phenol-lyase from Fusobacterium nucleatum for highly efficient biosynthesis of L-DOPA (2018), Enzyme Microb. Technol., 112, 88-93 .
Organisms: Fusobacterium nucleatum subsp. nucleatum, Fusobacterium nucleatum subsp. nucleatum ATCC 25586 / CIP 101130 / JCM 8532 / LMG 13131
Protein: tpl (Q8RHM6) [Fusobacterium nucleatum subsp. nucleatum, Fusobacterium nucleatum subsp. nucleatum ATCC 25586 / CIP 101130 / JCM 8532 / LMG 13131]
Natural substrates and products: L-tyrosine + H2O <=> phenol + pyruvate + NH3 (L-tyrosine is the physiological substrate of enzyme Fn-TPL) [Fusobacterium nucleatum subsp. nucleatum, Fusobacterium nucleatum subsp. nucleatum ATCC 25586 / CIP 101130 / JCM 8532 / LMG 13131]
Substrates and products: L-cysteine + H2O <=> thiophenol + pyruvate + NH3 (12% of the activity with L-tyrosine) [Fusobacterium nucleatum subsp. nucleatum]; L-DOPA + H2O <=> pyrocatechol + pyruvate + NH4+ (42% of the activity with L-tyrosine) [Fusobacterium nucleatum subsp. nucleatum]; L-phenylalanine + H2O <=> ? + pyruvate + NH3 (7% of the activity with L-tyrosine) [Fusobacterium nucleatum subsp. nucleatum]; L-serine + H2O <=> pyruvate + NH3 (9% of the activity with L-tyrosine) [Fusobacterium nucleatum subsp. nucleatum]; L-tryptophan + H2O <=> indole + pyruvate + NH3 (8% of the activity with L-tyrosine, reaction of EC 4.1.99.1) [Fusobacterium nucleatum subsp. nucleatum, Fusobacterium nucleatum subsp. nucleatum ATCC 25586 / CIP 101130 / JCM 8532 / LMG 13131]; L-tyrosine + H2O <=> phenol + pyruvate + NH3 (alpha,beta-elimination of L-tyrosine, best substrate) [Fusobacterium nucleatum subsp. nucleatum, Fusobacterium nucleatum subsp. nucleatum ATCC 25586 / CIP 101130 / JCM 8532 / LMG 13131]; L-valine + H2O <=> ? + pyruvate + NH3 (6% of the activity with L-tyrosine) [Fusobacterium nucleatum subsp. nucleatum]; low activity of Fn-TPL is observed toward natural amino acids including L-serine, L-cysteine, L-phenylalanine, L-valine, L-tryptophan, no activity with L-threonine, L-glutamine, L-alanine, D-alanine, L-arginine, L-leucine, L-histidine, L-aspartic acid, L-methionine, and D-methionine [Fusobacterium nucleatum subsp. nucleatum, Fusobacterium nucleatum subsp. nucleatum ATCC 25586 / CIP 101130 / JCM 8532 / LMG 13131]; phenol + pyruvate + NH3 <=> L-tyrosine + H2O [Fusobacterium nucleatum subsp. nucleatum]; pyrocatechol + pyruvate + NH4+ <=> L-DOPA + H2O [Fusobacterium nucleatum subsp. nucleatum, Fusobacterium nucleatum subsp. nucleatum ATCC 25586 / CIP 101130 / JCM 8532 / LMG 13131]; S-methyl-L-cysteine + H2O <=> methanthiol + pyruvate + NH3 (13% of the activity with L-tyrosine) [Fusobacterium nucleatum subsp. nucleatum]
Cofactors: pyridoxal 5'-phosphate (dependent on, activates, Km value is 0.0034 mM) [Fusobacterium nucleatum subsp. nucleatum]
Activators (+): pyridoxal 5'-phosphate (dependent on, activates) [Fusobacterium nucleatum subsp. nucleatum]
KM: 0.18 mM for L-tyrosine (recombinant enzyme, pH 8.5, 20°C) [Fusobacterium nucleatum subsp. nucleatum]; 3.6 mM for phenol (recombinant enzyme, L-tyrosine formation is measured from phenol, pyruvate, and ammonium, pH 8.5, 20°C) [Fusobacterium nucleatum subsp. nucleatum]; 6.28 mM for L-Dopa (recombinant enzyme, pH 8.5, 20°C) [Fusobacterium nucleatum subsp. nucleatum]; 15.62 mM for pyrocatechol (recombinant enzyme, L-DOPA formation is measured from dicatechol, pyruvate, and ammonium, pH 8.5, 20°C) [Fusobacterium nucleatum subsp. nucleatum]
kcat: 0.44 s-1 for phenol (recombinant enzyme, L-tyrosine formation is measured from phenol, pyruvate, and ammonium, pH 8.5, 20°C) [Fusobacterium nucleatum subsp. nucleatum]; 0.54 s-1 for L-Dopa (recombinant enzyme, pH 8.5, 20°C) [Fusobacterium nucleatum subsp. nucleatum]; 1.72 s-1 for L-tyrosine (recombinant enzyme, pH 8.5, 20°C) [Fusobacterium nucleatum subsp. nucleatum]; 2.68 s-1 for pyrocatechol (recombinant enzyme, L-DOPA formation is measured from dicatechol, pyruvate, and ammonium, pH 8.5, 20°C) [Fusobacterium nucleatum subsp. nucleatum]
kcat/KM: 0.09 mM-1 s-1 for L-Dopa (recombinant enzyme, pH 8.5, 20°C) [Fusobacterium nucleatum subsp. nucleatum]; 0.12 mM-1 s-1 for phenol (recombinant enzyme, L-tyrosine formation is measured from phenol, pyruvate, and ammonium, pH 8.5, 20°C) [Fusobacterium nucleatum subsp. nucleatum]; 9.58 mM-1 s-1 for L-tyrosine (recombinant enzyme, pH 8.5, 20°C) [Fusobacterium nucleatum subsp. nucleatum]
pH optimum: 8.5 (assay at) [Fusobacterium nucleatum subsp. nucleatum]
pH range: 5.5-10 (activity range, profile overview) [Fusobacterium nucleatum subsp. nucleatum]
Temperature optimum: 20 °C (assay at) [Fusobacterium nucleatum subsp. nucleatum]
Temperature range: 20-80 °C (activity range, profile overview) [Fusobacterium nucleatum subsp. nucleatum]
Cloning: gene tnaA, recombinant expression of codon-optimized His6-tagged enzyme in Escherichia coli strain BL21(DE3) [Fusobacterium nucleatum subsp. nucleatum]
Purification: recombinant His6-tagged enzyme from Escherichia coli strain BL21(DE3) by nickel affinity chromatography and dialysis [Fusobacterium nucleatum subsp. nucleatum]
Application: synthesis (high activity and high level expression of Fn-TPL in Escherichia coli provides a cheap and robust biocatalyst for large-scale production of L-DOPA) [Fusobacterium nucleatum subsp. nucleatum]
Names used: Fn-TPL [Fusobacterium nucleatum subsp. nucleatum]; TnaA [Fusobacterium nucleatum subsp. nucleatum]; TPL [Fusobacterium nucleatum subsp. nucleatum]